Pathway figure: Adiponectin and leptin in the progression of nonalcoholic fatty liver disease (NAFLD) to hepatocellular carcinoma (HCC)
Paper: Data on Adiponectin from 2010 to 2020: Therapeutic Target and Prognostic Factor for Liver Diseases?. Misaq Heydari, et al. Int J Mol Sci. 2020 Aug;21(15):5242. PMC7432057, F3
Automatic matches of the figure's words to Homo sapiens gene names (unchecked): NDUFA13, JAK2, STAT3, SOCS3, MTOR, MMP1

Caption: Adiponectin and leptin in the progression of nonalcoholic fatty liver disease (NAFLD) to hepatocellular carcinoma (HCC). Low adiponectin levels have been observed in either NAFLD or nonalcoholic steatohepatitis (NASH) conditions. However, the effects on leptin as well as the mechanisms of action of adiponectin are unknown. In cirrhosis, circulating adiponectin is elevated. Adiponectin through protein tyrosine phosphatase 1B (PTP1B) prevents the leptin-mediated activation of the janus kinase 2 (Jak2)/signal transducer and activator of transcription-3 (STAT3) pathway through suppressors of cytokine signaling 3 (SOCS3) and the activity of focal adhesion kinase (FAK) and focal adhesion (FA). By inducing SOCS3, adiponectin suppresses leptin activity. Adiponectin can provoke hepatic stellate cells (HSC) apoptosis and leads to the loss of α-smooth muscle actin (α-SMA) proteins in HSCs and suppresses HSC proliferation and α collagen biosynthesis. Adiponectin-mediated prevention of leptin signaling downregulates tissue inhibitor of metalloproteinase 1 (TIMP-1) activity and increases matrix metalloproteinase 1 (MMP-1) to degrade fibrillar collagen in matrix. Adiponectin increases apoptosis of HCC cells via activation of caspase-3, and c-Jun N-terminal kinase (JNK). Adiponectin inhibits leptin-induced proliferation of HCC via blockade of STAT-3, protein kinase B (AKT) and mammalian target of rapamycin (m-TOR) and shows hepatoprotective functions by blocking angiogenesis and sulfatase 2.
